Metabolic pathways (part 11 of 19)
Source: KEGG, through Pathway Commons. Organism: Homo sapiens.
These relations were computed from reaction records, so a cited paper may support only one of the underlying steps.

Relations between its molecules:
- 8(S)-HPETE is consumed under control of ALOX15B.
- fatty acid is consumed under control of ASAH1, MGLL, MOGAT3, PNLIPRP2.
- 1-monoglyceride is consumed under control of AGK, MGLL, PNLIPRP2.
- alpha-Neup5NAc-(2->3)-beta-D-Galp-(1->4)-beta-D-GlcpNAc-(1->3)-beta-D-Galp-(1->4)-beta-D-Glcp-(1<->1')-Cer is consumed under control of FUT5, FUT7; FUT9 [PMID 10386598].
- 2-acyl-1-alkyl-sn-glycero-3-phosphocholine is consumed under control of JMJD7-PLA2G4B, LPCAT2, LPCAT4, PLA2G10, PLA2G12A, PLA2G12B, PLA2G1B, PLA2G2A, PLA2G2C, PLA2G2D, PLA2G2E, PLA2G2F, PLA2G3, PLA2G4A, PLA2G4B, PLA2G4E, PLA2G5, PLA2G6, PLB1.
- but-2-enoyl-CoA is consumed under control of ACADM, ACADS, ACADSB, ACOX3.
- 1-(3-sn-phosphatidyl)-sn-glycerol 3-phosphate is consumed under control of PGS1.
- sphingosine 1-phosphate is consumed under control of SGPL1 [PMID 14570870]; SPHK2 [PMID 12531554, 12815058, 16520486, 16584625, 16996023].
- (25R)-3alpha,7alpha,12alpha-trihydroxy-5beta-cholestan-26-oyl-CoA is consumed under control of AMACR [PMID 7649182, 10655068, 11060344]; SLC27A5.
- Each of leucyl group, beta-L-IdopA2S-(1->3)-beta-D-GalpNAc4S-(1->4)-beta-D-GlcpA-(1->3)-beta-D-GalpNAc4S is consumed under control of IDS.
- L-cysteinylglycine is consumed under control of ANPEP, LAP3 [PMID 6126478, 12675513]; GGT5.
- D-glucopyranose 6-phosphate is consumed under control of ISYNA1 [PMID 15024000].
- (S)-lactic acid is consumed under control of LDHAL6A.
- (6R)-L-erythro-6,7-dihydrobiopterin is consumed under control of QDPR.
- homogentisic acid is consumed under control of HGD.
- phosphoenolpyruvic acid is consumed under control of ENO1, ENO2, ENO3, NME1, NME1-NME2, NME2, NME3, NME4, NME5, NME6, NME7, PCK2, PKLR, PKM.
- 1,10-phenanthroline is consumed under control of B3GNT6, GALNT4, GCNT1.
- (R)-pantothenic acid is consumed under control of PANK1, PANK2, PANK3, PANK4.
- 4-maleylacetoacetic acid is consumed under control of GSTZ1.
- D-erythrose 4-phosphate is consumed under control of ALDOC, TALDO1, TKTL2.
- Each of 2-methyl-1-hydroxypropylthiamine diphosphate, 3-Methyl-1-hydroxybutyl-ThPP, [Dihydrolipoyllysine-residue (2-methylpropanoyl)transferase] S-(3-methylbutanoyl)dihydrolipoyllysine, [Dihydrolipoyllysine-residue (2-methylpropanoyl)transferase] S-(2-methylpropanoyl)dihydrolipoyllysine, 2-Methyl-1-hydroxybutyl-ThPP, [Dihydrolipoyllysine-residue (2-methylpropanoyl)transferase] S-(2-methylbutanoyl)dihydrolipoyllysine is consumed under control of BCKDHA, BCKDHB.
- 2-trans,6-trans,10-trans-geranylgeranyl diphosphate is consumed under control of GGPS1.
- 6-phospho-D-gluconic acid is consumed under control of H6PD, PGD, PGLS.
- (5-hydroxyindol-3-yl)acetaldehyde is consumed under control of ALDH3A2; AOX1 [PMID 11306106].
- beta-D-GalNAc-(1->4)-[alpha-Neu5Ac-(2->3)]-beta-D-Gal-(1->4)-beta-D-Glc-(1<->1')-Cer is consumed under control of B3GALT4 [PMID 21519903]; B4GALNT1, GLB1, HEXA.
- 1-alkyl-2-acyl-sn-glycerol is consumed under control of CEPT1 [PMID 226153]; CHPT1, PLPP3, SELENOI.
- ergosta-5,7,24(28)-trien-3beta-ol is consumed under control of DHCR7, SC5D.
- 6-(alpha-D-glucosaminyl)-O-acyl-1-phosphatidyl-1D-myo-inositol is consumed under control of PIGM, PIGW, PIGX.
- 6-O-[alpha-D-mannosyl-(1->4)-alpha-D-glucosaminyl]-O-acyl-1-phosphatidyl-1D-myo-inositol is consumed under control of PIGM, PIGX; PIGN [PMID 10069808, 10574991, 11159918].
- 6-O-\{2-O-[(2-aminoethyl)phosphoryl]-alpha-D-mannosyl-(1->4)-alpha-D-glucosaminyl\}-O-acyl-1-phosphatidyl-1D-myo-inositol is consumed under control of PIGN.
- 6-O-\{alpha-D-mannosyl-(1->2)-alpha-D-mannosyl-(1->6)-2-O-[(2-aminoethyl)phosphoryl]-alpha-D-mannosyl-(1->4)-alpha-D-glucosaminyl\}-O-acyl-1-phosphatidyl-1D-myo-inositol is consumed under control of PIGF, PIGO [PMID 8463218, 10781593].
- 6-[6-(2-aminoethylphosphoryl)-alpha-mannosyl-(1->6)-2-(2-aminoethylphosphoryl)-alpha-mannosyl-(1->6)-alpha-2-(2-aminoethylphosphoryl)mannosyl-(1->4)-alpha-glucosaminyl]-O-acyl-1-phosphatidyl-1D-myo-inositol is consumed under control of PIGF, PIGO.
- 1,4-bis(2-ethylhexyl) sulfosuccinate is consumed under control of ST6GALNAC1.
- alpha-D-Man-(1->3)-[alpha-D-Man-(1->6)]-beta-D-Man-(1->4)-beta-D-GlcNAc-(1->4)-2-alpha-D-GlcNAc(PP-Dol) is consumed under control of ALG11 [PMID 11278778, 20080937, 22213132]; ALG2.
- lipoyl-AMP is consumed under control of LIPT1.
- palmitoyl-[acyl-carrier protein] is consumed under control of FASN; OLAH [PMID 9159116].
- N-\{alpha-Glc-(1->3)-alpha-Man-(1->2)-alpha-Man-(1->2)-alpha-Man-(1->3)-[alpha-Man-(1->2)-alpha-Man-(1->3)-[alpha-Man-(1->2)-alpha-Man-(1->6)]-alpha-Man-(1->6)]-beta-Man-(1->4)-beta-GlcNAc-(1->4)-beta-GlcNAc\}-L-Asn residue is consumed under control of GANAB.
- N-\{alpha-Glc-(1->3)-alpha-Glc-(1->3)-alpha-Man-(1->2)-alpha-Man-(1->2)-alpha-Man-(1->3)-[alpha-Man-(1->2)-alpha-Man-(1->3)-[alpha-Man-(1->2)-alpha-Man-(1->6)]-alpha-Man-(1->6)]-beta-Man-(1->4)-beta-GlcNAc-(1->4)-beta-GlcNAc\}-L-Asn residue is consumed under control of GANAB [PMID 10929008]; MOGS.
- N-\{alpha-Man-(1->3)-[alpha-Man-(1->3)-[alpha-Man-(1->6)]-alpha-Man-(1->6)]-beta-Man-(1->4)-beta-GlcNAc-(1->4)-beta-GlcNac\}-L-Asn residue is consumed under control of MAN1B1; MGAT1 [PMID 1702225, 1827260].
- Each of precursor Z hydrate, Sulfur donor is consumed under control of MOCS2.
- N(4)-\{beta-D-GlcNAc-(1->2)-alpha-D-Man-(1->3)-[alpha-D-Man-(1->6)]-beta-D-Man-(1->4)-beta-D-GlcNAc-(1->4)-beta-D-GlcNAc\}-Asn residue is consumed under control of MAN2A2; MGAT2 [PMID 7635144, 8808595, 11228641, 12417412, 20684000, 22105986].
- N(4)-\{beta-D-GlcNAc-(1->2)-alpha-D-Man-(1->3)-[alpha-D-Man-(1->3)-[alpha-D-Man-(1->6)]-alpha-D-Man-(1->6)]-beta-D-Man-(1->4)-beta-D-GlcNAc-(1->4)-beta-D-GlcNAc\}-Asn residue is consumed under control of MAN2A2 [PMID 8524845, 16754854, 17466984]; MGAT1.
- N(4)-\{alpha-D-Manp-(1->2)-alpha-D-Manp-(1->2)-alpha-D-Manp-(1->3)-[alpha-D-Manp-(1->3)-[alpha-D-Manp-(1->2)-alpha-D-Manp-(1->6)]-alpha-D-Manp-(1->6)]-beta-D-Manp-(1->4)-beta-D-GlcpNAc-(1->4)-beta-D-GlcpNAc\}-Asn residue is consumed under control of MAN1B1.
- beta-D-Gal-(1->4)-beta-D-GlcNAc-(1->3)-beta-D-Gal-(1->4)-beta-D-GlcNAc-(1->3)-beta-D-Gal-(1->4)-beta-D-Glc-(1<->1')-Cer is consumed under control of GCNT2.
- beta-D-Galp-(1->3)-beta-D-GalpNAc-(1->3)-alpha-D-Galp-(1->4)-beta-D-Galp-(1->4)-beta-D-Glcp-(1<->1')-Cer is consumed under control of B3GALT5, ST3GAL1.
- L-Metanephrine is consumed under control of AOC2, AOC3, MAOA, MAOB.
- L-Normetanephrine is consumed under control of AOC2, AOC3, MAOA, MAOB [PMID 8920635, 9653080, 15035803].
- beta-D-Galp6S-(1->4)-beta-D-GlcpNAc6S-(1->3)-beta-D-Galp-(1->4)-beta-D-GlcpNAc6S-(1->3)-D-Galp is consumed under control of GALNS [PMID 16287098].
- beta-D-Galp-(1->4)-beta-D-GlcpNAc6S-(1->3)-beta-D-Galp-(1->4)-beta-D-GlcpNAc6S-(1->3)-D-Galp is consumed under control of GLB1 [PMID 1907800, 1928092, 5822067, 7586649, 11511921, 12393180 and 1 more].
- beta-D-GlcpNAc6S-(1->3)-beta-D-Galp-(1->4)-beta-D-GlcpNAc6S-(1->3)-D-Galp is consumed under control of GNS [PMID 1463457, 3196333, 12573255, 16990043, 17998446, 20232353]; HEXA.
- beta-D-GlcpNAc-(1->3)-beta-D-Galp-(1->4)-beta-D-GlcpNAc6S-(1->3)-D-Galp is consumed under control of HEXA [PMID 2522679, 2848800, 2970528, 2971395, 3362213, 3375249 and 2 more].
- beta-D-GalpNAc4S-(1->4)-beta-D-GlcpA-(1->3)-beta-D-GalpNAc4S is consumed under control of ARSB, HYAL1.
- alpha-D-GlcNAc-(1->4)-beta-D-GlcA-(1->4)-alpha-D-GlcNAc-(1->4)-beta-D-GlcA-(1->3)-beta-D-Gal-(1->3)-beta-D-Gal-(1->4)-beta-D-Xyl-(1->3)-L-Ser is consumed under control of EXTL1.
- alpha-D-GlcNAc6S-(1->4)-D-GlcA is consumed under control of GNS.
- UDP-alpha-D-galactose is consumed under control of A4GALT, ABO, B3GALT1, B3GALT2, B3GALT4, B3GALT5, B3GALT6, B3GNT5, B4GALT1, B4GALT2, B4GALT3, B4GALT4, B4GALT7, C1GALT1.
- 1-methyl-7H-xanthine is consumed under control of CYP1A2, CYP3A43.
- 1,7-dimethyluric acid is consumed under control of CYP1A2, XDH.
- N-Formylderivatives is consumed under control of AFMID.
- 4-acetamidobutanal is consumed under control of ALDH3A2, AOC2, AOC3, MAOA, MAOB.
- oxalosuccinic acid is consumed under control of IDH1.
- alpha-N-Acetyl-D-glucosaminyl-(1->4)-beta-D-glucuronosyl-(1->3)-beta-D-galactosyl-(1->3)-beta-D-galactosyl-(1->4)-beta-D-xylosylproteoglycan is consumed under control of EXT1 [PMID 9620772, 9756849].
- 4alpha-Methylfecosterol is consumed under control of EBP, TM7SF2.
- Enzyme N6-(lipoyl)lysine is consumed under control of BCKDHA, BCKDHB, DLD, DLST, OGDH, OGDHL.
- Each of Enzyme N6-(dihydrolipoyl)lysine, [Dihydrolipoyllysine-residue succinyltransferase] S-succinyldihydrolipoyllysine is consumed under control of DLD, DLST, OGDH, OGDHL.
- Each of (25S)-3alpha,7alpha,12alpha-Trihydroxy-5beta-cholestan-26-oyl-CoA, (25S)-3alpha,7alpha-Dihydroxy-5beta-cholestanoyl-CoA is consumed under control of ACOX2, AMACR.
- (25R)-3alpha,7alpha-Dihydroxy-5beta-cholestanoyl-CoA is consumed under control of AMACR, SLC27A5.
- Each of Cytochrome cL, Reduced cytochrome cL is consumed under control of ADH1A, ADH1B, ADH1C, ADH4, ADH5, ADH6, ADH7, AKR1A1, PRDX6.
- Protein serine is consumed under control of GALNT4, XYLT1, XYLT2.
- beta-Gal-(1->3)-beta-GalNAc-(1->4)-[alpha-Neu5Ac-(2->8)-alpha-Neu5Ac-(2->8)-alpha-Neu5Ac-(2->3)]-beta-Gal-(1->4)-beta-Glc-(1<->1')-Cer is consumed under control of B3GALT4.
- thiamine(1+) diphosphate is consumed under control of BCKDHA, BCKDHB, NTPCR, PDHB, THTPA, TPK1.
- thiamine(1+) monophosphate is consumed under control of NTPCR.
- Phosphatidylserine is used to produce L-serine, Lecithin, phosphatidylethanolamine.
- 4-Acetamidobutanoate is used to produce 4-acetamidobutanal.
- (20R,22R)-20,22-dihydroxycholesterol is used to produce 4-methylpentanal, oxidized adrenodoxin, pregnenolone.
- MSGG is used to produce CMP-N-acetyl-beta-neuraminic acid, beta-D-Galp-(1->3)-beta-D-GalpNAc-(1->3)-alpha-D-Galp-(1->4)-beta-D-Galp-(1->4)-beta-D-Glcp-(1<->1')-Cer.
- Gb4Cer is used to produce UDP, UDP-N-acetylgalactosamine, alpha-D-galactosyl-(1->4)-beta-D-galactosyl-(1->4)-beta-D-glucosylceramide, beta-D-Galp-(1->3)-beta-D-GalpNAc-(1->3)-alpha-D-Galp-(1->4)-beta-D-Galp-(1->4)-beta-D-Glcp-(1<->1')-Cer.
- GM1b is used to produce CMP, CMP-N-acetyl-beta-neuraminic acid, alpha-Neu5Ac-(2->8)-alpha-Neu5Ac-(2->3)-beta-Gal-(1->3)-beta-GalNAc-(1->4)-beta-Gal-(1->4)-beta-Glc-(1<->1')-Cer, beta-D-Gal-(1->3)-beta-D-GalNAc-(1->4)-beta-D-Gal-(1->4)-beta-D-Glc-(1<->1')-Cer, cytidine 5'-monophosphate.
- Each of G00007, alpha-Man-(1->2)-alpha-Man-(1->2)-alpha-Man-(1->3)-[alpha-Man-(1->2)-alpha-Man-(1->3)-[alpha-Man-(1->2)-alpha-Man-(1->6)]-alpha-Man-(1->6)]-beta-Man-(1->4)-beta-GlcNAc-(1->4)-alpha-GlcNAc(PP-Dol) is used to produce G10597, alpha-D-Glcp-(1->3)-alpha-D-Manp-(1->2)-alpha-D-Manp-(1->2)-alpha-D-Manp-(1->3)-[alpha-D-Manp-(1->2)-alpha-D-Manp-(1->3)-[alpha-D-Manp-(1->2)-alpha-D-Manp-(1->6)]-alpha-D-Manp-(1->6)]-beta-D-Manp-(1->4)-beta-D-GlcpNAc-(1->4)-alpha-D-GlcpNAc, alpha-Man-(1->2)-alpha-Man-(1->2)-alpha-Man-(1->3)-[alpha-Man-(1->6)-[alpha-Man-(1->2)-alpha-Man-(1->3)]-alpha-Man-(1->6)]-beta-Man-(1->4)-beta-GlcNAc-(1->4)-alpha-GlcNAc(PP-Dol), dolichyl D-mannosyl phosphate, dolichyl phosphate.
- Each of G10595, glycan G10595 is used to produce (alpha-D-mannosyl)4-beta-D-mannosyldiacetylchitobiosyldiphosphodolichol, G00006, G10596, alpha-Man-(1->2)-alpha-Man-(1->2)-alpha-Man-(1->3)-[alpha-Man-(1->2)-alpha-Man-(1->3)-alpha-Man-(1->6)]-beta-Man-(1->4)-beta-GlcNAc-(1->4)-alpha-GlcNAc(PP-Dol), dolichyl D-mannosyl phosphate, dolichyl phosphate.
- Each of G10597, alpha-Man-(1->2)-alpha-Man-(1->2)-alpha-Man-(1->3)-[alpha-Man-(1->6)-[alpha-Man-(1->2)-alpha-Man-(1->3)]-alpha-Man-(1->6)]-beta-Man-(1->4)-beta-GlcNAc-(1->4)-alpha-GlcNAc(PP-Dol) is used to produce G00007, G10596, alpha-Man-(1->2)-alpha-Man-(1->2)-alpha-Man-(1->3)-[alpha-Man-(1->2)-alpha-Man-(1->3)-[alpha-Man-(1->2)-alpha-Man-(1->6)]-alpha-Man-(1->6)]-beta-Man-(1->4)-beta-GlcNAc-(1->4)-alpha-GlcNAc(PP-Dol), alpha-Man-(1->2)-alpha-Man-(1->2)-alpha-Man-(1->3)-[alpha-Man-(1->2)-alpha-Man-(1->3)-alpha-Man-(1->6)]-beta-Man-(1->4)-beta-GlcNAc-(1->4)-alpha-GlcNAc(PP-Dol), dolichyl D-mannosyl phosphate, dolichyl phosphate.
- Each of G00006, (alpha-D-mannosyl)4-beta-D-mannosyldiacetylchitobiosyldiphosphodolichol is used to produce G10595, GDP-alpha-D-mannose, dolichyl phosphate, glycan G10595, zinc protoporphyrin.
- Each of G00008, glycan G00008 is used to produce (2,3,3-trimethyl-5-oxocyclopent-3-enyl)acetyl-CoA, G10599, dolichyl beta-D-glucosyl phosphate, dolichyl diphosphate, glycan G10599.
- Each of G10596, alpha-Man-(1->2)-alpha-Man-(1->2)-alpha-Man-(1->3)-[alpha-Man-(1->2)-alpha-Man-(1->3)-alpha-Man-(1->6)]-beta-Man-(1->4)-beta-GlcNAc-(1->4)-alpha-GlcNAc(PP-Dol) is used to produce G10595, G10597, alpha-Man-(1->2)-alpha-Man-(1->2)-alpha-Man-(1->3)-[alpha-Man-(1->6)-[alpha-Man-(1->2)-alpha-Man-(1->3)]-alpha-Man-(1->6)]-beta-Man-(1->4)-beta-GlcNAc-(1->4)-alpha-GlcNAc(PP-Dol), dolichyl D-mannosyl phosphate, dolichyl phosphate, glycan G10595.
- GA2 is used to produce UDP, UDP-N-acetylgalactosamine, beta-D-Gal-(1->3)-beta-D-GalNAc-(1->4)-beta-D-Gal-(1->4)-beta-D-Glc-(1<->1')-Cer, beta-D-galactosyl-(1->4)-beta-D-glucosyl-(1<->1)-N-acylsphingosine.
- Each of G10599, glycan G10599 is used to produce G00008, alpha-D-Glcp-(1->3)-alpha-D-Manp-(1->2)-alpha-D-Manp-(1->2)-alpha-D-Manp-(1->3)-[alpha-D-Manp-(1->2)-alpha-D-Manp-(1->3)-[alpha-D-Manp-(1->2)-alpha-D-Manp-(1->6)]-alpha-D-Manp-(1->6)]-beta-D-Manp-(1->4)-beta-D-GlcpNAc-(1->4)-alpha-D-GlcpNAc, dolichyl beta-D-glucosyl phosphate, dolichyl phosphate, glycan G00008.
- Glucuronide is used to produce D-Glucuronic acid, UDP-alpha-D-glucuronic acid, alcohol.
- 5,6,7,8-Tetrahydro-biopterin is used to produce (6R)-L-erythro-6,7-dihydrobiopterin, L-dopa, L-tyrosine.
- H2O is used to produce ADP-D-ribose, formamidopyrimidine nucleoside triphosphate, nicotinamide, precursor Z hydrate.
- S-Adenosyl-L-methionine is used to produce (R)-adrenaline, 1-methylnicotinamide, 2-Polyprenyl-3-methyl-6-methoxy-1,4-benzoquinone, 2-hexaprenyl-6-methoxy-3-methyl-1,4-benzoquinone, 3-Methoxy-4-hydroxyphenylethyleneglycol, 3-Polyprenyl-4-hydroxy-5-methoxybenzoate, 3-hexaprenyl-4-hydroxy-5-methoxybenzoic acid, 3-methoxytyramine, 5'-deoxyadenosine, ATP, L-Metanephrine, L-Normetanephrine, L-methionine, S-adenosyl-L-homocysteine, S-adenosylmethioninamine, creatine, melatonin, phosphatidyl-N-methylethanolamine, protoporphyrinogen, ubiquinone-8, ubiquinones, vanillylmandelic acid.
- (S)-3-Hydroxy-2-methyl-butanoyl-CoA is used to produce 2-methylacetoacetyl-CoA.
- (S)-3-methyl-2-oxovaleric acid is used to produce 2-Methyl-1-hydroxybutyl-ThPP, L-isoleucine, [Dihydrolipoyllysine-residue (2-methylpropanoyl)transferase] S-(2-methylbutanoyl)dihydrolipoyllysine.
- L-Tetrahydro-folic acid is used to produce (6R)-5,10-methylenetetrahydrofolic acid, 10-formyltetrahydrofolic acid, 5-Formimino-tetrahydro-folic acid, 5-methyltetrahydrofolic acid, AICA ribonucleotide, D-alanine, L-glutamic acid, L-homocysteine, N(1)-(5-phospho-D-ribosyl)glycinamide, ammonia, dihydrofolic acid, dihydrolipoylprotein, folic acid.
- 5-Formimino-tetrahydro-folic acid is used to produce (6R)-5,10-methenyltetrahydrofolic acid, L-Tetrahydro-folic acid, N-Formimino-L-glutamate, ammonia.
- D-Fructose is used to produce D-Fructose 1-phosphate, D-glucitol, beta-D-fructofuranose 6-phosphate.
- NAD is used to produce ADP, ADP-D-ribose, NADH, NADP, nicotinamide.
- D-Glucosamine 6-phosphate is used to produce D-Fructose 6-phosphate, L-glutamine, ammonia.
- D-Fructose 6-phosphate is used to produce D-Fructose 1,6-bisphosphate, D-Glucosamine 6-phosphate, D-erythrose 4-phosphate, D-xylulose 5-phosphate, L-glutamic acid.
- Reduced thioredoxin is used to produce dADP, dCDP, dGDP, thioredoxin disulfide.
- Lecithin is used to produce 1,2-diacyl-sn-glycerol, 2-Lysolecithin, 2-acyl-sn-glycero-3-phosphocholine(1+), CDP-choline, Phosphatidylserine, Sphingomyelin, alpha-linolenic acid, arachidonic acid, phosphatidic acid; choline [PMID 1384468, 1637333, 2123453, 7876145, 9797479, 9837959 and 8 more].
- T antigen is used to produce CMP, alpha-N-acetylneuraminyl-(2->3)-beta-D-galactosyl-(1->3)-N-acetyl-alpha-D-galactosaminyl group, cytidine 5'-monophosphate.
- Each of Nonaprenyl-4-hydroxybenzoate, C05848 is used to produce 4-hydroxybenzoic acid, Polyprenyl diphosphate, Solanesyl diphosphate.
- Each of Solanesyl diphosphate, Polyprenyl diphosphate, 4-hydroxybenzoic acid is used to produce C05848, Nonaprenyl-4-hydroxybenzoate.
- 3alpha,7alpha-dihydroxy-5beta-cholestan-26-oic acid is used to produce (25R)-3alpha,7alpha-Dihydroxy-5beta-cholestanoyl-CoA, 3alpha,7alpha-dihydroxy-5beta-cholestan-26-al, adenosine 5'-monophosphate.
- UDP-N-acetylgalactosamine is used to produce 1,10-phenanthroline, GA2, Gb4Cer, UDP, alpha-GalNAc-(1->3)-[alpha-Fuc-(1->2)]-beta-Gal-(1->3)-alpha-GalNAc-(1->3)-[alpha-Fuc-(1->2)]-beta-Gal-(1->4)-beta-GlcNAc-(1->3)-beta-Gal-(1->4)-beta-Glc-(1->1')-Cer, beta-D-GalNAc-(1->4)-[alpha-Neu5Ac-(2->3)]-beta-D-Gal-(1->4)-beta-D-Glc-(1<->1')-Cer, beta-D-GalNAc-(1->4)-[alpha-Neu5Ac-(2->8)-alpha-Neu5Ac-(2->3)]-beta-D-Gal-(1->4)-beta-D-Glc-(1<->1')-Cer, beta-GalNAc-(1->4)-[alpha-Neu5Ac-(2->8)-alpha-Neu5Ac-(2->8)-alpha-Neu5Ac-(2->3)]-beta-Gal-(1->4)-beta-Glc-(1->1')-Cer, cystine.
- IP4 is used to produce 1D-myo-inositol 1,3,4-trisphosphate, 1D-myo-inositol 1,4,5-trisphosphate, ATP.
- Phosphopantetheine is used to produce 3'-dephospho-CoA, N-[(R)-4-phosphopantothenoyl]-L-cysteine.
- D-Fructose 1,6-bisphosphate is used to produce D-Fructose 6-phosphate, D-glyceraldehyde 3-phosphate, dihydroxyacetone phosphate.
- Neu5Ac is used to produce CMP-N-acetyl-beta-neuraminic acid.
- ManNAc is used to produce N-Acetyl-D-mannosamine 6-phosphate.
- Maltose is used to produce Glucose, alpha-D-glucose, amylose.
- Pyridoxal is used to produce 4-pyridoxic acid, hydrogen peroxide, pyridoxal 5'-phosphate, pyridoxine.
- CMP is used to produce (R)-4'-phosphopantothenic acid, 1,2-diacyl-sn-glycerol, 1-O-(alk-1-enyl)-2-O-acylglycerol, 1-alkyl-2-acetyl-sn-glycerol, 1-alkyl-2-acyl-sn-glycerol, 7-methylguanosine 5'-phosphate(1+), CDP-choline, CDP-diacylglycerol, CDP-ethanolamine, CMP-2-aminoethylphosphonate, CMP-N-acetyl-beta-neuraminic acid, CTP, Ceramide, GM1b, L-cysteine, T antigen, alpha-N-acetylneuraminosyl-(2->3)-[beta-D-galactosyl-(1->3)-N-acetyl-beta-D-galactosaminyl-(1->4)]-beta-D-galactosyl-(1->4)-beta-D-glucosyl-(1<->1')-N-acylsphingosine, alpha-N-acetylneuraminyl-(2->3)-beta-D-galactosyl-(1->3)-N-acetyl-alpha-D-galactosaminyl group, alpha-N-acetylneuraminyl-(2->3)-beta-D-galactosyl-(1->4)-beta-D-glucosyl-(1<->1')-ceramide, alpha-Neu5Ac-(2->3)-beta-D-Gal-(1->3)-beta-D-GalNAc-(1->4)-[alpha-Neu5Ac-(2->8)-alpha-Neu5Ac-(2->3)]-beta-D-Gal-(1->4)-beta-D-Glc-(1<->1')-Cer, alpha-Neu5NAc-(2->8)-alpha-Neu5NAc-(2->3)-beta-D-Gal-(1->4)-beta-D-Glc-(1<->1')-Cer, alpha-NeuNAc-(2->3)-beta-D-Gal-(1->3)-beta-D-GalNAc-(1->4)-[alpha-NeuNAc-(2->3)]-beta-D-Gal-(1->4)-beta-D-Glc-(1<->1')-Cer, beta-D-Gal-(1->3)-beta-D-GalNAc-(1->4)-[alpha-Neu5Ac-(2->8)-alpha-Neu5Ac-(2->3)]-beta-D-Gal-(1->4)-beta-D-Glc-(1<->1')-Cer, beta-D-Gal-(1->3)-beta-D-GalNAc-(1->4)-beta-D-Gal-(1->4)-beta-D-Glc-(1<->1')-Cer, beta-D-Galp-(1->3)-beta-D-GalpNAc-(1->3)-alpha-D-Galp-(1->4)-beta-D-Galp-(1->4)-beta-D-Glcp-(1<->1')-Cer, beta-D-galactosyl-(1->4)-beta-D-glucosyl-(1<->1)-N-acylsphingosine, cytidine 5'-monophosphate, diglyceride, myo-inositol, phosphatidylglycerol, sn-glycerol 3-phosphate.
- D-Mannose 6-phosphate is used to produce ATP, Mannose, beta-D-fructofuranose 6-phosphate.
- Each of C17554, 3-hexaprenyl-4,5-dihydroxybenzoic acid is used to produce 3-Polyprenyl-4-hydroxy-5-methoxybenzoate, 3-hexaprenyl-4-hydroxy-5-methoxybenzoic acid, S-adenosyl-L-homocysteine.
- Each of 2-Lysolecithin, 2-acyl-sn-glycero-3-phosphocholine(1+), alpha-linolenic acid is used to produce Lecithin.
- N-Acetyl-L-glutamate is used to produce L-glutamic acid, N(2)-acetyl-L-ornithine, acetyl-CoA.
- Each of 2-Oxo-5-aminovalerate, D-alpha-amino acid is used to produce 2-oxo monocarboxylic acid, D-ornithine.
- Hexadecenal is used to produce sphingosine 1-phosphate.
- HEME is used to produce iron(2+), protoporphyrin.
- Sphingomyelin is used to produce CDP-choline, Ceramide, Lecithin, PHOSPHOCHOLINE.
- Xanthine is used to produce 5'-xanthylic acid, 7,9-dihydro-1H-purine-2,6,8(3H)-trione, hydrogen peroxide, hypoxanthine, xanthosine.
- Ceramide is used to produce 1,2-diacyl-sn-glycerol, CMP, Cerebroside, D-glucosyl-N-acylsphingosine, N-acylsphinganine, Sphingomyelin, UDP, fatty acid, hydrogen donor, sphingosine.
- D-Ribose 5-phosphate is used to produce D-glyceraldehyde 3-phosphate, D-ribulose 5-phosphate, IMP, sedoheptulose 7-phosphate.
- 2-Methylserine is used to produce (6R)-5,10-methylenetetrahydrofolic acid, D-alanine.
- 3-Oxopropanoate is used to produce 2-oxoglutaric acid, acetyl-CoA, beta-alanine, pyruvic acid.
- galactose-1-phosphate is used to produce UDP-D-galactose, alpha-D-glucose 1-phosphate.
- NADP is used to produce ATP, NAD, NADPH.
- Each of Triphosphate, adenosylcob(III)yrinic acid a,c-diamide is used to produce ATP, cob(I)yrinic acid a,c diamide.
- Each of UDP-D-glucose, UDPglucose is used to produce D-glucosyl-N-acylsphingosine, UDP, UDP-D-galactose, UDP-alpha-D-glucuronic acid, alpha-D-glucose 1-phosphate, dolichyl beta-D-glucosyl phosphate.
- Hydroxyproline is used to produce 2-oxoglutaric acid, L-1-Pyrroline-3-hydroxy-5-carboxylic acid, L-proline.
- D-Fructose 1-phosphate is used to produce D-Fructose, D-glyceraldehyde, dihydroxyacetone phosphate.
- PHOSPHOCHOLINE is used to produce ATP, CDP-choline, Sphingomyelin, choline.
- UDP-D-galactose is used to produce Gal-Gal-Xyl-Ser (linker glycan), 7-methylguanosine 5'-phosphate(1+), Gal-Xyl-Ser (linker glycan), Cerebroside, UDP, UDP-D-glucose, UDP-alpha-D-galactose, UDPglucose, alpha-D-Galp-(1->3)-[alpha-L-Fucp-(1->2)]-beta-D-Galp-(1->3)-beta-D-GlcpNAc-(1->3)-beta-D-Galp-(1->4)-beta-D-Glcp-(1->1')-Cer, alpha-D-Galp-(1->3)-[alpha-L-Fucp-(1->2)]-beta-D-Galp-(1->4)-beta-D-GlcpNAc-(1->3)-beta-D-Galp-(1->4)-beta-D-Glcp-(1->1')-Cer, alpha-D-galactosyl-(1->4)-beta-D-galactosyl-(1->4)-beta-D-glucosylceramide, alpha-N-acetylneuraminosyl-(2->3)-[beta-D-galactosyl-(1->3)-N-acetyl-beta-D-galactosaminyl-(1->4)]-beta-D-galactosyl-(1->4)-beta-D-glucosyl-(1<->1')-N-acylsphingosine, beta-D-Gal-(1->3)-beta-D-GalNAc-(1->4)-[alpha-Neu5Ac-(2->8)-alpha-Neu5Ac-(2->3)]-beta-D-Gal-(1->4)-beta-D-Glc-(1<->1')-Cer, beta-D-Gal-(1->3)-beta-D-GalNAc-(1->4)-beta-D-Gal-(1->4)-beta-D-Glc-(1<->1')-Cer, beta-D-Gal-(1->3)-beta-D-GlcNAc-(1->3)-beta-D-Gal-(1->4)-beta-D-Glc-(1<->1')-Cer, beta-D-Gal-(1->4)-beta-D-GlcNAc-(1->3)-beta-D-Gal-(1->4)-beta-D-GlcNAc-(1->3)-beta-D-Gal-(1->4)-beta-D-Glc-(1<->1')-Cer, beta-D-Galp-(1->3)-beta-D-GalpNAc-(1->3)-alpha-D-Galp-(1->4)-beta-D-Galp-(1->4)-beta-D-Glcp-(1<->1')-Cer, beta-D-galactosyl-(1->4)-N-acetyl-beta-D-glucosaminyl-(1->3)-beta-D-galactosyl-(1->4)-beta-D-glucosylceramide, beta-D-galactosyl-(1->4)-beta-D-glucosyl-(1<->1)-N-acylsphingosine, beta-Gal-(1->3)-beta-GalNAc-(1->4)-[alpha-Neu5Ac-(2->8)-alpha-Neu5Ac-(2->8)-alpha-Neu5Ac-(2->3)]-beta-Gal-(1->4)-beta-Glc-(1<->1')-Cer, galactose-1-phosphate, lactose.
- Cerebroside is used to produce Ceramide, D-Galactose, UDP-D-galactose, adenosine 3',5'-bismonophosphate, galactosylceramide sulfate.
- 5'-Phospho-ribosyl-N-formyl-glycinamidine is used to produce 5-amino-1-(5-phospho-beta-D-ribosyl)imidazole, ATP, L-glutamine, N(2)-formyl-N(1)-(5-phospho-D-ribosyl)glycinamide.
- 4alpha-Methylzymosterol is used to produce 3-dehydro-4-methylzymosterol.
- S-methyl-5-thio-alpha-D-ribose 1-phosphate is used to produce S-methyl-5-thio-D-ribulose 1-phosphate.
- N-Acetyl-D-galactosamine is used to produce beta-D-GalNAc-(1->4)-[alpha-Neu5Ac-(2->3)]-beta-D-Gal-(1->4)-beta-D-Glc-(1<->1')-Cer.
- 4-Coumaryl alcohol is used to produce p-hydroxyphenyl lignin.
- 5beta-cholestane-3alpha,7alpha,26-triol is used to produce 3alpha,7alpha-dihydroxy-5beta-cholestan-26-al, 5beta-cholestane-3alpha,7alpha-diol.
- 2-Deoxy-D-ribose 1-phosphate is used to produce 2'-deoxyguanosine.
- Sinapyl alcohol is used to produce syringal lignin.
- L-Pipecolate is used to produce (S)-1-piperideine-6-carboxylate, C00450, hydrogen peroxide.
- Urocanate is used to produce 3-(4-oxo-4,5-dihydro-1H-imidazol-5-yl)propanoic acid, L-histidine, alpha-amino acid.
- 3-Phospho-hydroxy-pyruvic acid is used to produce 2-oxoglutaric acid, 3-phospho-D-glyceric acid, O-phospho-L-serine.
- C12835 is used to produce 2,5-Dichloro-carboxymethylenebut-2-en-4-olide.
- Glycerate is used to produce 3-hydroxypyruvic acid.
- Each of G00015, N(4)-\{beta-D-GlcNAc-(1->2)-alpha-D-Man-(1->3)-[beta-D-GlcNAc-(1->2)-alpha-D-Man-(1->6)]-beta-D-Man-(1->4)-beta-D-GlcNAcl-(1->4)-beta-D-GlcNAc\}-Asn residue is used to produce 7-N,N-Dimethylamino-1,2,3,4,5-pentathiocyclooctane, N(4)-\{N-acetyl-beta-D-glucosaminyl-(1->2)-alpha-D-mannosyl-(1->3)-[N-acetyl-beta-D-glucosaminyl-(1->2)-alpha-D-mannosyl-(1->6)]-beta-D-mannosyl-(1->4)-N-acetyl-beta-D-glucosaminyl-(1->4)-[alpha-L-fucosyl-(1->6)]-N-acetyl-beta-D-glucosaminyl\}-L-asparagine, N(4)-\{beta-D-GlcNAc-(1->2)-[beta-D-GlcNAc-(1->4)]-alpha-D-Man-(1->3)-[beta-D-GlcNAc-(1->2)-alpha-D-Man-(1->6)]-beta-D-Man-(1->4)-beta-D-GlcNAc-(1->4)-beta-D-GlcNAc\}-L-Asn residue, N(4)-\{beta-D-GlcNAc-(1->2)-alpha-D-Man-(1->3)-[alpha-D-Man-(1->6)]-beta-D-Man-(1->4)-beta-D-GlcNAc-(1->4)-beta-D-GlcNAc\}-Asn residue, UDP, UDP-N-acetyl-alpha-D-glucosamine.
- 11,12-EET is used to produce (5Z,8Z,14Z)-11,12-dihydroxyicosatrienoic acid, arachidonic acid.
- Each of D-Mannose 1-phosphate, GDP-4-dehydro-6-deoxy-alpha-D-mannose is used to produce GDP-alpha-D-mannose.
- Oxidized trypanothione is used to produce ROOH, trypanothione.
- PAF is used to produce 1-alkyl-2-acetyl-sn-glycerol, 1-alkyl-sn-glycero-3-phosphocholine, CDP-choline, acetic acid, acetyl-CoA.
- L-2-Aminoadipate is used to produce L-2-Aminoadipate adenylate.
- (S)-1-Pyrroline-5-carboxylic acid is used to produce 1,4-benzoquinone, L-glutamic acid, L-proline.
- 1-alkyl 2-acylglycerol 3-phosphate is used to produce 1-alkyl-2-acyl-sn-glycerol.
- Each of C05946, D-4-hydroxy-2-oxoglutarate(2-) is used to produce 2-oxoglutaric acid, L-erythro-4-Hydroxy-glutamic acid, oxaloacetic acid.
- D-Galactose is used to produce Cerebroside, alpha-N-acetylneuraminosyl-(2->3)-[beta-D-galactosyl-(1->3)-N-acetyl-beta-D-galactosaminyl-(1->4)]-beta-D-galactosyl-(1->4)-beta-D-glucosyl-(1<->1')-N-acylsphingosine, beta-D-galactosyl-(1->4)-beta-D-glucosyl-(1<->1)-N-acylsphingosine.
- Glucose is used to produce (2,3,3-trimethyl-5-oxocyclopent-3-enyl)acetyl-CoA, D-glucosyl-N-acylsphingosine, Maltose, N-\{alpha-Glc-(1->3)-alpha-Glc-(1->3)-alpha-Man-(1->2)-alpha-Man-(1->2)-alpha-Man-(1->3)-[alpha-Man-(1->2)-alpha-Man-(1->3)-[alpha-Man-(1->2)-alpha-Man-(1->6)]-alpha-Man-(1->6)]-beta-Man-(1->4)-beta-GlcNAc-(1->4)-beta-GlcNAc\}-L-Asn residue, N-\{alpha-Glc-(1->3)-alpha-Man-(1->2)-alpha-Man-(1->2)-alpha-Man-(1->3)-[alpha-Man-(1->2)-alpha-Man-(1->3)-[alpha-Man-(1->2)-alpha-Man-(1->6)]-alpha-Man-(1->6)]-beta-Man-(1->4)-beta-GlcNAc-(1->4)-beta-GlcNAc\}-L-Asn residue, UDP, dolichyl beta-D-glucosyl phosphate, lactose.
- Each of D-Glucuronic acid, alcohol is used to produce Glucuronide.
- Mannose is used to produce 13,14-dihydro-15-oxo-prostaglandin E2, D-Mannose 6-phosphate, N(4)-\{beta-D-GlcNAc-(1->2)-alpha-D-Man-(1->3)-[alpha-D-Man-(1->3)-[alpha-D-Man-(1->6)]-alpha-D-Man-(1->6)]-beta-D-Man-(1->4)-beta-D-GlcNAc-(1->4)-beta-D-GlcNAc\}-Asn residue.
- Each of 7,8-Dihydro-pteroic acid, folic acid is used to produce dihydrofolic acid.
- D-Ribose is used to produce adenosine.
- Each of C00450, (S)-1-piperideine-6-carboxylate is used to produce FAD, L-Pipecolate.
- Lecithin is used to produce 1,2-diacyl-sn-glycerol, 2-Lysolecithin, 2-acyl-sn-glycero-3-phosphocholine(1+), CDP-choline, Phosphatidylserine, Sphingomyelin, alpha-linolenic acid, arachidonic acid, phosphatidic acid; choline [PMID 1384468].
- Episterol is used to produce ergosta-5,7,24(28)-trien-3beta-ol.
- 4a-Carboxy-4b-methyl-5a-cholesta-8,24-dien-3b-ol is used to produce 3-dehydro-4-methylzymosterol; 14-demethyllanosterol [PMID 6299366, 7430141, 14653780].
- 3-dehydro-4-methylzymosterol is used to produce 4a-Carboxy-4b-methyl-5a-cholesta-8,24-dien-3b-ol, 4alpha-Methylzymosterol.
- L-1-Pyrroline-3-hydroxy-5-carboxylic acid is used to produce FAD, Hydroxyproline, L-erythro-4-Hydroxy-glutamic acid.
- (S)-3-Hydroxy-2-methyl-propanoic acid is used to produce (S)-methylmalonaldehydic acid.
- L-erythro-4-Hydroxy-glutamic acid is used to produce C05946, D-4-hydroxy-2-oxoglutarate(2-), D-aspartic acid, L-1-Pyrroline-3-hydroxy-5-carboxylic acid, L-glutamic acid.
- Selenophosphate is used to produce ATP, selane.
- N-Formimino-L-glutamate is used to produce 3-(4-oxo-4,5-dihydro-1H-imidazol-5-yl)propanoic acid, 5-Formimino-tetrahydro-folic acid, L-glutamic acid, formamide.
- Thiamin triphosphate is used to produce ATP, thiamine(1+) diphosphate.
- alpha-Aminoadipoyl-S-acyl enzyme is used to produce Holo-Lys2, L-allysine.
- trans-dec-2-enoyl-CoA is used to produce FAD; (S)-3-hydroxydecanoyl-CoA [PMID 13295248]; decanoyl-CoA [PMID 12654921, 18479707].
- trans-Dec-2-enoyl-[acp] is used to produce decanoyl-[acyl-carrier protein] [PMID 7567999].
- trans-Dodec-2-enoyl-[acp] is used to produce (R)-3-Hydroxydodecanoyl-[acp] [PMID 7567999].
- trans-Hex-2-enoyl-[acp] is used to produce (R)-3-Hydroxyhexanoyl-[acp], Hexanoyl-[acp] [PMID 7567999].
- trans-Hexadec-2-enoyl-[acp] is used to produce palmitoyl-[acyl-carrier protein] [PMID 7567999].
- trans-Tetradec-2-enoyl-[acp] is used to produce myristoyl-[acyl-carrier protein] [PMID 7567999]; 5-(N,N-hexamethylene)amiloride.
- Each of 2-hexaprenyl-6-methoxyphenol, 2-Polyprenyl-6-methoxyphenol is used to produce 2-Polyprenyl-6-methoxy-1,4-benzoquinone, 2-hexaprenyl-6-methoxy-1,4-benzoquinone.
- Each of maleylacetic acid, hydrogen fluoride is used to produce 4-Fluoromuconolactone.
- 6-(N-acetyl-alpha-D-glucosaminyl)-1-phosphatidyl-1D-myo-inositol is used to produce 1-phosphatidyl-1D-myo-inositol, 6-(alpha-D-glucosaminyl)-1-phosphatidyl-1D-myo-inositol, UDP-N-acetyl-alpha-D-glucosamine, acetic acid.